MNXR148813: biotin--[propionyl-CoA-carboxylase (ATP-hydrolyzing)] ligase

Reaction: diphosphate + AMP + [propionyl-CoA:carbon-dioxide ligase (ADP-forming)] = biotin + ATP + Apo-[carboxylase]
Mass and charge balanced.
Compounds:
- diphosphate (MNXM11; chebi:33019), HO7P2, charge -3, SMILES [H]OP(=O)([O-])OP(=O)([O-])[O-]
- AMP (MNXM728294; chebi:456215), C10H12N5O7P, charge -2, SMILES NC1=NC=NC2=C1N=CN2[C@@H]1O[C@H](COP(=O)([O-])[O-])[C@@H](O)[C@H]1O
- [propionyl-CoA:carbon-dioxide ligase (ADP-forming)] (MNXM728980; metacycM:Propionyl-CoA-CO2-ligases), C17H27N5O4S*2, charge 0, SMILES [*]NC(=O)[C@H](CCCCNC(=O)CCCC[C@@H]1SCC2NC(=O)NC21)NC([*])=O
- biotin (MNXM304; chebi:57586), C10H15N2O3S, charge -1, SMILES O=C([O-])CCCC[C@@H]1SC[C@@H]2NC(=O)N[C@@H]21
- ATP (MNXM3; chebi:30616), C10H12N5O13P3, charge -4, SMILES NC1=NC=NC2=C1N=CN2[C@@H]1O[C@H](COP(=O)([O-])OP(=O)([O-])OP(=O)([O-])[O-])[C@@H](O)[C@H]1O
- Apo-[carboxylase] (MNXM729228; chebi:2777), C7H13N3O2*2, charge 0, SMILES [*]NC(=O)[C@H](CCCCN)NC([*])=O
EC numbers: 6.3.4.10 (biotin--[propionyl-CoA-carboxylase (ATP-hydrolyzing)] ligase)

The same reaction in each source database:
- MetaCyc 6.3.4.10-RXN: ATP + biotin + apo-[propionyl-CoA:carbon-dioxide ligase (ADP-forming)] => AMP + diphosphate + [propionyl-CoA:carbon-dioxide ligase (ADP-forming)]
